Regulon: BEL1 regulon
Species: Arabidopsis thaliana
Database: ATRM (Arabidopsis Transcriptional Regulatory Map)
Regulator gene: AT5G41410, POX (plant homeobox) family protein

Activated targets (1):
- INO (AT1G23420), Plant-specific transcription factor YABBY family protein: PMID 17666023, 12183381, 17693535, 10601041, 14731261

Repressed targets (2):
- WUS (AT2G17950), Homeodomain-like superfamily protein: PMID 19704643, 17693535
- AG (AT4G18960), K-box region and MADS-box transcription factor family protein: PMID 10377998, 7912435, 17693535, 17461793
